(5,6-dimethoxyindan-2-yl)dipropylamine
organism not stated, Comparative Toxicogenomics Database, MeSH C086335

Interactions in context:
- (5,6-dimethoxyindan-2-yl)dipropylamine binds to and results in decreased activity of DRD3 protein (PMID 10432116)
